# Dual specificity mitogen-activated protein kinase kinase 7 (MAP2K7, UniProt O14733)

Organism: Homo sapiens
Cofactors: Magnesium
EC: 2.7.12.2

## Reactions catalysed
Mitogen-activated protein kinase 8 => Mitogen-activated protein kinase 8 + Phosphate

## Reactions it takes part in
Dual specificity mitogen-activated protein kinase kinase 7 => Dual specificity mitogen-activated protein kinase kinase 7 + Phosphate; catalysed by Mitogen-activated protein kinase kinase kinase 1
Ras-related C3 botulinum toxin substrate 1 => Dual specificity mitogen-activated protein kinase kinase 4 + Dual specificity mitogen-activated protein kinase kinase 7 + Dual specificity mitogen-activated protein kinase kinase 3 + Dual specificity mitogen-activated protein kinase kinase 6
Dual specificity mitogen-activated protein kinase kinase 4 + Dual specificity mitogen-activated protein kinase kinase 7 => Mitogen-activated protein kinase 8

## Regulation
Mitogen-activated protein kinase kinase kinase 1 activates (+) Dual specificity mitogen-activated protein kinase kinase 7
Dual specificity mitogen-activated protein kinase kinase 7 activates (+) Mitogen-activated protein kinase 8
Mitogen-activated protein kinase kinase kinase 1 activates (+) [Phosphate:Dual specificity mitogen-activated protein kinase kinase 7]
[Phosphate:Dual specificity mitogen-activated protein kinase kinase 7] activates (+) [Phosphate:Mitogen-activated protein kinase 8]

## Function
Stress activated, dual specificity kinase that activates the JUN kinases MAPK8/JNK1, MAPK9/JNK2 and MAPK10/JNK3